a [protein with EGF-like domain]-3-O-alpha-L-fucosy-(L-serine/L-threonine) (cpd45120) in ModelSEED biochemistry

formula C9H15NO6R3, charge 1; SMILES *[NH2+][C@H](C(*)=O)C(*)O[C@@H]1O[C@@H](C)[C@@H](O)[C@@H](O)[C@@H]1O

Synonyms: a [protein with EGF-like domain]-alpha-L-Fuc-(Ser/Thr)

MetaCyc EGF-Domain-Protein-Fuc-Ser-Thr

Formed in:
- GDP-beta-L-fucose + Glycoprotein-L-serine-or-L-threonine <=> GDP + H+ + a [protein with EGF-like domain]-3-O-alpha-L-fucosy-(L-serine/L-threonine) (rxn58995)
Consumed in:
- UDP-N-acetylglucosamine + a [protein with EGF-like domain]-3-O-alpha-L-fucosy-(L-serine/L-threonine) <=> UDP + H+ + a [protein with EGF-like domain]-3-O-[N-acteyl-beta-D-glucosaminyl-(1->3)-alpha-L-fucosyl]-(L-serine/L-threonine) (rxn59953)